Pathway figure: 5′ promoter region of the PAI-1 gene and its regulatory elements
Paper: A Contemporary Review of Plasminogen Activator Inhibitor Type 1: Structure, Function, Genetic Architecture, and Intracellular/Extracellular Roles. Jacob Wortley, et al. TH Open. 2025;9(NA). PMC12499650, F5

Caption: Schematic representation of the 5′ promoter region of the PAI-1 gene and its regulatory elements. The PAI-1 promoter contains multiple transcriptional regulatory elements influencing gene expression. The −675 4G/5G polymorphism (yellow) is associated with higher expression. A VLDL response element (−672 to −657, black) links PAI-1 expression to lipid metabolism. Smad-binding elements (red) at −730, −580, and −280 indicate TGF-β/Smad pathway regulation. A p53-responsive element (−160 to −139, green) suggests a role in cellular stress responses and tumorigenesis. Sp1-binding sites (−118, −73, −42, light blue) mediate glucose-induced upregulation. A glucocorticoid response element (GRE; −73, dark blue) suggests modulation by glucocorticoids. The TATA box (−28, gray) is essential for transcription initiation. PAI-1, plasminogen activator inhibitor type 1
